Curated chemical-gene interactions, Comparative Toxicogenomics Database
Organism: Gallus gallus

Interactions in context:
- the compound inhibits the reaction [[6-fluorotestosterone co-treated with Norgestrel] binds to and results in increased activity of AR protein] (PMID 33049310)
- the compound binds to and results in increased activity of ESR1 protein (PMID 33049310)

Compound: 1-hydroxypyrene (MeSH C033146)
